Controversial effects of the STING pathway in colitis development
Context-dependent actions of STING pathway in colitis and associated colon cancer. Jiaorong Qu, et al. Genes Dis. 2026 Jul;13(4). PMC13058994, F1

Controversial effects of the STING pathway in colitis development. The activation of the STING pathway in CD11b+ myeloid cells and macrophages plays a pathogenic role in the development of colitis by up-regulating specific immune cells and pro-inflammatory factors. The knockout of the STING pathway in Lysm+ cells ameliorates colonic inflammation through obstructing the differentiation of Th1 and Th17 cells via suppressing IL-12 family cytokines. However, STING deficiency in epithelial cells and CD4+ T cells aggravates intestinal inflammation, while STING activation in CD4+ T cells exerts a remission role in colitis pathogenesis. The absence of nuclear STING inhibits AHR activity to exacerbate colitis due to intestinal microbiota dysbiosis. Furthermore, congenital absence of STING contributes to the compromised colonic barrier and imbalance of immune responses

Automatic matches of the figure's words to Homo sapiens gene names (unchecked): CD4, FOXP3, LAP, STAT1, STAT3, IFNG, IL10, AHR, CYP1A1, IL22, CGAS, IRF3
